An enzyme

Reaction:
  guanosine-5'-diphospho-5'-[DNA] + H2O = phospho-5'-[DNA] + GMP

Substrates:
  guanosine-5'-diphospho-5'-[DNA]; H2O

Products:
  phospho-5'-[DNA]; GMP

The enzyme described above: guanosine-5'-diphospho-5'-[DNA] diphosphatase
EC 3.6.1.70
Class: Hydrolases > Acting on acid anhydrides > In phosphorus-containing anhydrides
Systematic name: guanosine-5'-diphospho-5'-[DNA] hydrolase (guanosine 5'-phosphate-forming)
Also called: aprataxin; pp5'G5'DNA diphosphatase; pp5'G5'-DNA guanylate hydrolase; APTX (gene name); HNT3 (gene name)

Comment:
  Aprataxin is a DNA-binding protein that catalyses (among other activities) the 5' decapping of Gpp-DNA (formed by homologs of RtcB3 from the bacterium Myxococcus xanthus). The enzyme binds the guanylate group to a histidine residue at its active site, forming a covalent enzyme-nucleotide phosphate intermediate, followed by the hydrolysis of the guanylate from the nucleic acid and eventual release. The enzyme forms a 5'-phospho terminus that can be efficiently joined by "classical" ligases. The enzyme also possesses the activitiy of EC 3.6.1.71, adenosine-5'-diphospho-5'-[DNA] diphosphatase and EC 3.6.1.72, DNA-3'-diphospho-5'-guanosine diphosphatase.

Orthologs:
  aprataxin (APTX, K10863): human APTX; budding yeast HNT3; Arabidopsis APTX

History:
  EC 3.6.1.70 created 2017 as EC 3.1.11.8, transferred 2019 to EC 3.6.1.70

References:
  Maughan WP and Shuman S. Characterization of 3'-Phosphate RNA Ligase Paralogs RtcB1, RtcB2, and RtcB3 from Myxococcus xanthus Highlights DNA and RNA 5'-Phosphate Capping Activity of RtcB3. J Bacteriol 197:3616-24 (2015) PMID:26350128
